vesicle-fusing ATPase (EC 3.6.4.6): catalytic mechanism

N-ethylmaleimide sensitive factor is responsible for the destabilisation and disassembly of the proteins in the SNARE complex thus has a key role in vesicular trafficking inside the cell. The structure described in this pdb code is of the ATP binding domain which contains the active site necessary for ATP hydrolysis: conformational changes that occur as a result of the hydrolysis lead to the breaking up of the SNARE complex. The ATP binding domain of the protein shares homology with other Rossmann fold containing proteins, particularly with E. coli DNA polymerase III.
Reference protein: Vesicle-fusing ATPase, NSF (P18708) of Cricetulus griseus (Chinese hamster) (Cricetulus barabensis griseus)
Reaction: ATP(4-) (CHEBI:30616) + water (CHEBI:15377) => hydron (CHEBI:15378) + hydrogenphosphate (CHEBI:43474) + ADP(3-) (CHEBI:456216)

Mechanism proposal 1 (rating 3 of 3): Hydrolysis of ATP is facilitated by a Mg2+ ion and two Lysine residues (Lys 549 and Lys 708) and Thr 550 which contact the beta and gamma phosphates of the ATP and Asp 504 and Mg2+ aid in the deprotonation of water so that it can nucleophilically attack the gamma phosphate of ATP. This enables the conformational changes that cause the breaking up of the hexameric protein and the collapse of the SNARE complex. However, in order to reduce the rate that this occurs to allow the protein to interact with the SNARE complex before breaking up, Lys 631 acts to reduce the rate of hydrolysis so that ATP stays bound for as long as possible.
Step 1. Asp 604 deprotonates the polarised water molecule which activates it to nucleophilically attack the gamma phosphate which results in the cleavage of the phosphoanhydride bond and release of the gamma phosphate.
Chemical components: overall product formed, bimolecular nucleophilic substitution, native state of enzyme is not regenerated, overall reactant used, proton transfer
References: Structure of the ATP-dependent oligomerization domain of N-ethylmaleimide sensitive factor complexed with ATP (PMID:9731775); Requirements for the catalytic cycle of the N-ethylmaleimide-Sensitive Factor (NSF). (PMID:21689688)

Catalytic residues:
- Thr550 (Thr550 in PDB 1nsf chain A, CATH 3.40.50.300): metal ligand
- Thr550 (Thr550 in PDB 1nsf chain A, CATH 3.40.50.300), main-N: electrostatic stabiliser
- Lys549 (Lys549 in PDB 1nsf chain A, CATH 3.40.50.300), main-N: electrostatic stabiliser
- Asp603 (Asp603 in PDB 1nsf chain A, CATH 3.40.50.300): electrostatic stabiliser
- Asp604 (Asp604 in PDB 1nsf chain A, CATH 3.40.50.300): proton acceptor
- Lys549 (Lys549 in PDB 1nsf chain A, CATH 3.40.50.300): electrostatic stabiliser
- Lys708 (Lys708 in PDB 1nsf chain A, CATH 1.10.8.60): electrostatic stabiliser
- Lys631 (Lys631 in PDB 1nsf chain A, CATH 3.40.50.300): electrostatic stabiliser
